Hyaluronan biosynthesis in Streptococcus pyogenes serotype M3 (strain ATCC BAA-595 / MGAS315)

Class: Glycan biosynthesis

Member: Hyaluronan synthase, gene hasA (SpyM3_1851), UniProt P0DB60, EC 2.4.1.212
  [hyaluronan](n) + UDP-N-acetyl-alpha-D-glucosamine = N-acetyl-beta-D-glucosaminyl-(1->4)-[hyaluronan](n) + UDP + H(+) [RHEA:20465]
  N-acetyl-beta-D-glucosaminyl-(1->4)-[hyaluronan](n) + UDP-alpha-D-glucuronate = [hyaluronan](n+1) + UDP + H(+) [RHEA:12528]
  Cofactors: Mg(2+)
  Location: Cell membrane; Multi-pass membrane protein
  Function: Glycosaminoglycan synthesis. The hyaluronic acid capsule is involved in the pathogenicity of group A Streptococci; it may be the major virulence determinant (By similarity).
